Curated chemical-gene interactions, Comparative Toxicogenomics Database
Organism: Rattus norvegicus

The compound results in decreased expression of mRNA:
- Hmgcr, Ldlr (PMID 9207284)

The compound results in increased expression of protein:
- Cat (PMID 6845354)

Compound: pirinixil (MeSH C016908)
